GMP biosynthesis in Nitratidesulfovibrio vulgaris (strain DP4) (Desulfovibrio vulgaris)

Class: Purine metabolism

Sub-pathway: GMP from XMP (L-Gln route)
Step 1 of 1: GMP synthase [glutamine-hydrolyzing], gene guaA (Dvul_1950), UniProt A1VEV0, EC 6.3.5.2
  XMP + L-glutamine + ATP + H2O = GMP + L-glutamate + AMP + diphosphate + 2 H(+) [RHEA:11680]
  Function: Catalyzes the synthesis of GMP from XMP.
  Evidence for the pathway: by sequence model
